Relations of Homo sapiens OR4C3 in Comparative Toxicogenomics Database, through Pathway Commons
This database curates links between chemicals and genes. Its gene-to-gene pairs are inferred by rule, often only because both genes are linked to the same chemical, so the cited papers may not show a direct effect.

OR4C3 is affected by CGP 52608 [PMID 28238834]; Resveratrol [PMID 23557933]; aflatoxin B1 [PMID 27153756].
OR4C3 is in a complex with RORA.